Signaling mucin HKR1 (HKR1, YDR420W, UniProt P41809); also called Hansenula MRAKII killer toxin-resistant protein 1

Organism: Saccharomyces cerevisiae S288C
General function: signal transduction involved in filamentous growth
Specific function: Plasma membrane signaling mucin that promotes activation of the MAPK for the filamentous growth pathway. May regulate beta-glucan synthesis. Overexpression provides resistance to HM-1 killer toxin.

Gene Ontology:
Function: osmosensor activity; (1->3)-beta-D-glucan biosynthetic process; integral component of membrane; signal transduction involved in filamentous growth; hyperosmotic response; extracellular region; plasma membrane; cellular bud site selection; fungal-type cell wall organization; cell surface; osmosensory signaling pathway via Sho1 osmosensor; site of polarized growth